# Factor X deficiency
KEGG disease H02257
Category: Hematologic disease

Congenital factor X deficiency (FXD) is one of the most severe forms of rare bleeding disorders transmitted in autosomal recessive manner. FXD is accompanied by a wide spectrum of clinical presentations, ranging from mild bleeding diathesis to severe life-threatening bleeding episodes such as umbilical cord bleeding and intracranial hemorrhage. A wide spectrum of factor X gene mutations was observed in patients with congenital FXD.

[Genes]
* F10 (coagulation factor X)

[Pathways]
* Complement and coagulation cascades (hsa04610)

[Networks]
* Coagulation cascade (nt06514)

[Classification]
* Human diseases in ICD-11 classification > 03 Diseases of the blood or blood-forming organs > Coagulation defects, purpura or other haemorrhagic or related conditions > Coagulation defects > Congenital or constitutional haemorrhagic condition > 3B14  Other inherited coagulation factor deficiency with bleeding tendency
* Pathway-based classification of diseases > Immune system > nt06514  Coagulation cascade

[Cross-references]
* ICD-11: 3B14.1
* MeSH: D005171
* OMIM: 227600

[References]
* Mori K et al. Congenital factor X deficiency in Japan. Tohoku J Exp Med 133:1-19 (1981) PMID:7233424
* Dorgalaleh A et al. Spectrum of factor X gene mutations in Iranian patients with congenital factor X deficiency. Blood Coagul Fibrinolysis 27:324-7 (2016) doi:10.1097/MBC.0000000000000435
